Pathway figure: Investigating the basis for the antidepressant effects of Gleditsiae spina using an integrated metabolomic strategy
Paper: Investigating the basis for the antidepressant effects of Gleditsiae spina using an integrated metabolomic strategy. Tong Liu, et al. Iran J Basic Med Sci. 2021 Apr;24(4):524-530. PMC8143708, F5

Caption: Metabolic pathway network affected by GS/Tax treatment
